dissimilatory sulfate reduction I (to hydrogen sufide))

Organisms with evidence: Archaeoglobus fulgidus, Archaeoglobus profundus, Bilophila wadsworthia RZATAU, Desulfotomaculum australicum, Desulfotomaculum geothermicum, Desulfotomaculum kuznetsovii, Desulfotomaculum nigrificans, Desulfovibrio desulfuricans, Desulfovibrio gigas, Desulfovibrio multispirans, Desulfovibrio sulfodismutans, Desulfovibrio vulgaris, Desulfovibrio vulgaris Hildenborough, Thermodesulfobacterium commune, Thermodesulforhabdus norvegica, Thermodesulfovibrio yellowstonii
Source: MetaCyc
The source copy stores no step order; order and directions below are inferred from shared metabolites.

Reaction steps:
1. a [DsrC]-trisulfide + 3 H2O + NAD+ <=> sulfite + a [DsrC protein]-dithiol + NADH + 3 H+ (EC 1.8.1.M5; RXN-17803)
   enzyme: dissimilatory sulfite reductase [Salmonella enterica], encoded by asrA (STM2548) + asrB (STM2549); cofactors: a [4Fe-4S] iron-sulfur cluster, siroheme
   enzyme: dissimilatory sulfite reductase [Archaeoglobus fulgidus], encoded by dsrA (AF_0423) + dsrB (AF_0424); cofactors: a [4Fe-4S] iron-sulfur cluster, siroheme
   enzyme: dissimilatory sulfite reductase [Desulfovibrio vulgaris], encoded by dsvA (DVU_0402) + dsvB (DVU_0403); cofactors: a [4Fe-4S] iron-sulfur cluster, siroheme
   enzyme: dissimilatory sulfite reductase [Desulfovibrio gigas], encoded by dsrB, dsrA; located in cytosol
2. sulfite + AMP + Oxidized-QmoABC + 2 H+ <=> adenosine 5'-phosphosulfate + Reduced-QmoABC (EC 1.8.99.2; ADENYLYLSULFATE-REDUCTASE-RXN)
   enzyme: APS reductase [Thiobacillus denitrificans], encoded by aprA (Q5VLA6) + aprB (Q5VLA7); cofactors: a [4Fe-4S] iron-sulfur cluster, FAD
   enzyme: adenylylsulfate reductase [Archaeoglobus fulgidus], encoded by aprA (Q59116) + aprB (Q59115); cofactors: a [4Fe-4S] iron-sulfur cluster, FAD
   enzyme: adenylylsulfate reductase [endosymbiont of Riftia pachyptila], encoded by AprB (Q0PQX5), AprA
   enzyme: adenylylsulfate reductase [Allochromatium vinosum], encoded by aprM (Q9RB52) + aprB (O33996) + aprA (O33997)
3. adenosine 5'-phosphosulfate + diphosphate <=> H+ + sulfate + ATP (EC 2.7.7.4; SULFATE-ADENYLYLTRANS-RXN)
   enzyme: sulfate adenylyltransferase [Archaeoglobus fulgidus], encoded by sat (AF_1667); cofactors: Zn2+
   enzyme: sulfate adenylyltransferase [Arabidopsis thaliana], encoded by APS2 (At1g19920), APS1 (At3g22890); located in chloroplast
   enzyme: sulfate adenylyltransferase [Escherichia coli], encoded by cysD (b2752) + cysN (b2751); located in cytosol
   enzyme: sulfate adenylyltransferase [Homo sapiens], encoded by PAPSS1 (O43252), PAPSS2 (O95340)
   enzyme: sulfate adenylyltransferase [Saccharomyces cerevisiae], encoded by met3 (YJR010W); cofactors: Mg2+; inhibited by AMP (competitive), adenosine 5'-phosphosulfate (allosteric), hydrogen sulfide
   enzyme: sulfate adenylyltransferase, gene not recorded; cofactors: Zn2+, Co2+
   enzyme: sulfate adenylyltransferase [Arabidopsis thaliana], encoded by APS3 (At4g14680)
   enzyme: sulfate adenylyltransferase [endosymbiont of Riftia pachyptila], encoded by sat (Q54506)
   enzyme: ATP sulfurylase [Arabidopsis thaliana], encoded by APS4 (At5g43780)
   enzyme: sulfate adenylyltransferase, gene not recorded (protein sulfate adenylyltransferase large subunit + sulfate adenylyltransferase small subunit)
   enzyme: sulfate adenylyltransferase [Sinorhizobium meliloti], encoded by cysD (R00943) + cysN (R01111)
   enzyme: sulfate adenylyltransferase [Allochromatium vinosum], encoded by sat (Alvin_1118), cysD (D3RNJ5), cysN (D3RNJ6)
4. a [DsrC]-trisulfide + 2 electron-transfer quinol => hydrogen sulfide + a [DsrC protein]-dithiol + 2 electron-transfer quinone (EC 1.8.5.M1; RXN-17804)
   enzyme: DsrC-trisulfide reductase [Desulfovibrio vulgaris], encoded by dsrK (Q72CJ4)
5. Oxidized-QmoABC + a menaquinol <=> Reduced-QmoABC + a menaquinone (RXN-23227)
   enzyme: menaquinol:QmoC reductase, gene not recorded

Genes (22): asrA, asrB, dsrA, dsrB, dsvA, dsvB, aprA, aprB, AprB, aprM, AprA, sat, APS2, cysD, cysN, PAPSS1, APS1, PAPSS2, met3, APS3, APS4, dsrK

Identifier: DISSULFRED-PWY
Synonyms: sulfate respiration
Pathway class: Anaerobic Respiration; Dissimilatory Sulfate Reduction
Expected taxonomic range: Archaea; Bacteria
References: PMID 4745421, 8572886, 14627706, 11265481, 3395110, 20952577, 6826522, 11541228, 9389475, 11160104, 5128167, 4717523, 18829451, 6127735, 1555572, 16388601, 2821345, 860983

Summary:
General Background

Sulfate is one of the most common electron acceptors for anaerobic respiration. Sulfate-reducing organisms are ubiquitous in anaerobic environments such as soil, sediments, marine and freshwaters, and the mouth and gut of many animals [PMID 16388601]. Sulfate-reducers contribute greatly to the global cycling of carbon and sulfur, mostly in marine habitats, where the sulfate concentration is high. It is estimated that dissimilatory sulfate reduction is responsible for up to 50% of carbon remineralization in marine environments [PMID 9389475].

Dissimilatory sulfate-reducing prokaryotes are a heterogenous group of bacteria and archaea consisting of diverse phyla such as Archaeoglobi [PMID 11265481], Proteobacteria [PMID 8572886], Firmicutes [PMID 3395110], Nitrospirae [PMID 11541228] and others that can use sulfate as a terminal electron acceptor. During the process, sulfate is ultimately reduced to hydrogen sulfide through the intermediates adenosine 5'-phosphosulfate (APS) and sulfite. The reduction of sulfate to sulfite requires two electrons at a standard redox potential (E0') of -516 mV, which is too high for physiological electron carriers [PMID 860983]. This problem is solved by the formation of a mixed anhydride between the sulfate and phosphate, as in adenosine 5'-phosphosulfate (APS). This linkage lowers the potential to E0' = -60 mV, which is easilly negotiateded by biological reductants [PMID 14627706].

About This Pathway

All steps of sulfate reduction occur in the cytoplasm, implying that sulfate must be transported across the cytoplasmic membrane into the cell. Sulfate is activated with ATP in a reaction catalyzed by sulfate adenylyltransferase, resulting in the formation of adenosine 5'-phosphosulfate (APS) and pyrophosphate. This enzyme has an unfavorable equilibrium (Keq ~ 10^-7 M) in the direction of APS formation, and it has been postulated that the reaction is driven by the hydrolysis of PPi by a ubiquitous inorganic pyrophosphatase [PMID 2821345] and the favorable adenylylsulfate reductase reaction which consumes the product.

The next step is the reduction of APS to sulfite and AMP, which is catalyzed by adenylylsulfate reductase, for which the natural electron donor is not known.

The last enzyme in the pathway, dissimilatory sulfite reductase catalyzes the six-electron reduction of sulfite to sulfide, the main energy-conserving step in sulfate respiration. Dissimilatory sulfite reductases (DSRs) are present in all studied organisms capable of reducing sulfite to sulfide during anaerobic respiration. All DSR enzymes contain siroheme and [4Fe-4S] prosthetic centers, and they are classified according to their spectroscopic properties in four major groups which are: desulfoviridins (found in all Desulfovibrio strains [PMID 5128167]), desulfurubidins (discovered in a mutant Desulfovibrio desulfuricans strain unable to synthethize desulfoviridin [PMID 4717523]), desulfofuscidin (discovered in Thermodesulfobacterium commune [PMID 6826522]), and P582 (found in members of the Desulfotomaculum genus [PMID 4745421]).

The subunit structure was initially described as α2β2. Following the discovery of a third subunit, an α2β2γ2 structure was proposed for some organisms including Desulfovibrio vulgaris, Desulfovibrio gigas, Desulfovibrio desulfuricans [PMID 1555572] and Bilophila wadsworthia RZATAU [PMID 11160104]. However, it is now accepted that the DsrC dimer is not a subunit of the sufite reductase, but rather a protein with which it interacts [PMID 18829451].

A a mechanism for the process of sulfite reduction has been proposed: DsrAB persulfurates the DsrC sulfur carrier protein at one of its two conserved cysteine residues. DsrC then dissociates from the sulfite reductase, followed by the reduction of the persulfide by the second conserved cysteine. This results in release of hydrogen sulfide and the formation of an intramolecular disulfide in DsrC. Regeneration of the DsrC disulfide may be catalyzed by the DsrK DsrC-disulfide reductase subunit of the DsrMKJOP transmembrane complex (a membrane complex with disulfide/thiol reductase activity) [PMID 18829451, 20952577].
